A photosensitizer activated by light followed by photodynamic reaction-mediated tumor cell death
Recent Advances and Future Directions in Sonodynamic Therapy for Cancer Treatment. Priyankan Datta, et al. BME Front. 2024 Dec 27;2024(NA). PMC11671681, F1

Schematic of a photosensitizer activated by light followed by photodynamic reaction-mediated tumor cell death. This image is reproduced with permission from [11]. https://creativecommons.org/licenses/by/4.0/ PpIX is a photosensitizer that absorbs light and becomes excited (steps 1 and 2). Deexcitation (steps 3 and 4) releases fluorescence energy at a higher wavelength than of the incident light. The released energy produces singlet oxygen (steps 5 and 6), which produces ROS and triggers the cell death pathway
